A human gene variant entry

Variations:
mutations; OmimVar: 106150

Networks:
Renin-angiotensin-aldosterone signaling (nt06316)

Diseases:
Renal tubular dysgenesis (H00575)

The variant described above: AGT mutation
KEGG variant 183v1, Homo sapiens
Type: Loss of function
Gene: AGT  angiotensinogen

References:
Gribouval O et al. Mutations in genes in the renin-angiotensin system are associated with autosomal recessive renal tubular dysgenesis. Nat Genet 37:964-8 (2005) doi:10.1038/ng1623
